Pathway figure: HMGB1 signaling pathway in cerebrovascular disease
Paper: The role of high mobility group box 1 protein in acute cerebrovascular diseases. Shu-Wen Mu, et al. Biomed Rep. 2018 Sep;9(3):191-197. PMC6158396, F3
Automatic matches of the figure's words to Homo sapiens gene names (unchecked): HMGB1, TLR2, IL1B, ICAM1

Caption: Signaling pathway of HMGB1 in the early and late phases of cerebrovascular disease. Following acute cerebrovascular disease, under the stimulation of inflammation, astrocytes, endothelial cells and neurons can actively secrete HMGB1, while passive release occurs instantaneously upon the destruction of cellular integrity. Extracellular HMGB1 interacts with neurons, endothelial cells and glial cells to participate in BBB disruption, vasospasm and apoptosis through mediating downstream inflammatory factors, which contribute toward cerebral edema and nerve injury. On the other hand, during the late phase, HMGB1 can promote brain repair and remodeling, participating in angiogenesis and neurogenesis, contributing toward the recovery of neurological function. HMGB1, high mobility group box B1; BBB, blood brain barrier; TLR, Toll-like receptor; VEGF, vascular endothelial growth factor; NF-κB, nuclear factor-κB; MAPK, mitogen-activated protein kinase; IL, interleukin; MMP, matrix metalloproteinase; ICAM-1, intercellular cell adhesion molecule-1.
